Text mining of the figure suggests these Homo sapiens genes: MTOR, MYC, HIF1A

Caption: FLS and monocyte derived macrophages are heavily reliant upon glucose metabolism and regulate glucose transporter member 1 (Glut1) in response to inflammatory and stress stimuli. This fuels adenosine triphosphate (ATP) production in conditions of high energetic demand. Glucose is utilized in the pentose phosphate pathway to synthesize building blocks for nucleic acids, and to generate NADPH to control redox status and support lipid synthesis. Alternatively glucose is metabolized via glycolysis to pyruvate which is either transported into the mitochondria to contribute to tricarboxylic acid (TCA) cycle flux or is converted to lactate in the cytoplasm and removed from the cell via monocarboxylate transporter 4 (MCT4). TCA cycle flux contributes to ATP production via oxidative and substrate level phosphorylation. When matrix citrate levels rise, citrate is transported to the cytoplasm and yields acetyl-CoA, the starting material for synthesis of fatty acids, cholesterol and lipids. Some such lipids are exported from the cell as bioactive metabolites such as sphingosine 1 phosphate (S1P), free fatty acids (FFA), phospholipids and eicosanoids. Acetyl-CoA as well as succinate generated from the TCA cycle can be utilized in production chromatin modifying enzymes (CME) and cofactors. Choline is taken up via choline transporter-like (CTL) 1/2 is an important substrate in FLS biology. Choline can be converted to betaine which is used in production CME and cofactors or converted to glycine for use in protein synthesis. Alternatively, choline is phosphorylated to phosphocholine and utilized in membrane phospholipid and bioactive lipid synthesis. A number of signalling molecules have been identified which control the described metabolic pathways but have sparsely been explored in FLS. AKT, protein kinase B; AMPK, 5′ adenosine monophosphate-activated protein kinase; G6P, glucose-6-phosphate; HIF-1α, hypoxia-inducible factor 1α; Myc, Myc proto-oncogene protein; p53, cellular tumor antigen p53; PI3K, phosphatidylinositol 4,5-bisphosphate 3-kinase; R5P, ribose-5-phosphate; S1P, sphingosine-1-phosphate; SREBP, sterol regulatory element-binding protein; mTOR, mechanistic target of rapamycin; PPARγ, peroxisome proliferator-activated receptor gamma; NF-κB, nuclear factor κB pathway; uPFK, 2phosphofructokinase 2.
Paper: Synovial cell metabolism and chronic inflammation in rheumatoid arthritis. Jane Falconer, et al. Arthritis Rheumatol. 2018 Jul;70(7):984-999. PMC6019623, F2
Pathway figure: Synovial cell metabolism and chronic inflammation in rheumatoid arthritis
